Organism: Homo sapiens

Regulation collected from pathway and interaction resources:
- NFE2L2 (Nuclear factor erythroid 2-related factor 2) regulates transcription of [this gene product] [TransmiR; PMID 22581777]

Target: hsa-miR-550a-5p
Identifier: MIMAT0004800